Midomafetamine
KEGG drug group DG03316

## Members
* D11172  Midomafetamine (USAN/INN)
* D12937  Midomafetamine hydrochloride (USAN)
